VGF (Homo sapiens): relations recorded in Comparative Toxicogenomics Database
This database curates links between chemicals and genes. Its gene-to-gene pairs are inferred by rule, often only because both genes are linked to the same chemical, so the cited papers may not show a direct effect.

VGF has its expression controlled by NAT10 [PMID 35877022]; NOG [PMID 27188386].
VGF is affected by 17beta-estradiol [PMID 31614463]; 5-fluorouracil [PMID 24737281]; 8-Br-cAMP [PMID 22079614]; BKM120 [PMID 36139627]; Copper [PMID 24690739]; Licochalcone B [PMID 33647349]; N(alpha)-methyl-L-tryptophan [PMID 31054353]; N-methyl-4-phenylpyridinium [PMID 24810058]; Selenium [PMID 19244175]; Vitamin E [PMID 19244175]; aldehyde [PMID 25014914]; all-trans-retinoic acid [PMID 23724009]; benzo[a]pyrene [PMID 22316170, 27901495]; butanal [PMID 26079696]; cadmium atom [PMID 24376830, 33559965]; carmustine [PMID 15980968]; cisplatin [PMID 27392435]; copper(II) sulfate [PMID 19549813]; crocidolite asbestos [PMID 18687144]; disulfiram [PMID 24690739]; dorsomorphin [PMID 27188386]; formaldehyde [PMID 28937961]; gemcitabine [PMID 17039268]; hydrogen chloride [PMID 15046208]; lead diacetate [PMID 27562236].
VGF is affected by lead(0) [PMID 28903495]; manganese(II) chloride [PMID 27913844]; methylmercury chloride [PMID 28001369]; mono(2-ethylhexyl) phthalate [PMID 36695872, 38113427]; niclosamide [PMID 36318118]; p-chloromercuribenzoic acid [PMID 26272509, 27188386]; paracetamol [PMID 29067470]; pentanal [PMID 26079696]; propanal [PMID 26079696]; rotenone [PMID 29955902]; sodium arsenite [PMID 29301061, 36209798]; sotorasib [PMID 36139627]; thapsigargin [PMID 22378314, 29453283]; trametinib [PMID 36139627]; trichostatin A [PMID 24935251]; triclosan [PMID 30510588]; tungsten molecular entity [PMID 28666766]; tunicamycin [PMID 22378314, 29453283]; urethane [PMID 28818685]; valproic acid [PMID 19101580, 23179753, 28001369].